Curated chemical-gene interactions, Comparative Toxicogenomics Database
Organism: Gallus gallus

The compound results in increased expression of mRNA:
- CYP1A1, CYP1A5, DIO1 (PMID 21893176)

Compound: decabromodiphenyl ethane (MeSH C491509)
